Landscape of Genetic Mutations in Appendiceal Cancers
Landscape of Genetic Mutations in Appendiceal Cancers. Marian Constantin, et al. Cancers (Basel). 2023 Jul;15(14):3591. PMC10377024, F8

TGFB signaling pathway in cancer, pointing out the appendiceal cancer types in which TGFBR2, SMAD2, SMAD3, and SMAD4 genes are mutated (adapted from KEGG Pathways, 2020 []).

Automatic matches of the figure's words to Homo sapiens gene names (unchecked): SMAD4, TGFBR2, SMAD2, SMAD3, TGFBR1
